MNXR187652: reaction in the MetaNetX namespace

Reaction: diphosphate (MNXM11) + (D-firefly luciferyl)adenylate (MNXM818570) = H(+) (MNXM1) + firefly D-luciferin (MNXM3700) + ATP (MNXM3)
Mass and charge balanced.
Compounds:
- diphosphate (MNXM11; chebi:33019), HO7P2, charge -3, SMILES [H]OP(=O)([O-])OP(=O)([O-])[O-]
- (D-firefly luciferyl)adenylate (MNXM818570; metacycM:CPD-20210), C21H19N7O9PS2, charge -1, SMILES NC1=NC=NC2=C1N=CN2[C@@H]1O[C@H](COP(=O)([O-])OC(=O)[C@H]2CSC(C3=NC4=CC=C(O)C=C4S3)=N2)[C@@H](O)[C@H]1O
- H(+) (MNXM1; mnx:PROTON), H, charge 1, SMILES [H+]
- firefly D-luciferin (MNXM3700; chebi:58038), C11H7N2O3S2, charge -1, SMILES O=C([O-])[C@H]1CSC(C2=NC3=CC=C(O)C=C3S2)=N1
- ATP (MNXM3; chebi:30616), C10H12N5O13P3, charge -4, SMILES NC1=NC=NC2=C1N=CN2[C@@H]1O[C@H](COP(=O)([O-])OP(=O)([O-])OP(=O)([O-])[O-])[C@@H](O)[C@H]1O

The same reaction in each source database:
- MetaCyc RXN-18847: D-firefly luciferin + ATP + H+ => (D-firefly luciferyl)adenylate + diphosphate
- ModelSEED rxn47812: ATP + Photinus luciferin = PPi + (D-firefly luciferyl)adenylate
